Heme A biosynthesis in Bacillus cereus (strain ATCC 14579 / DSM 31 / CCUG 7414 / JCM 2152 / NBRC 15305 / NCIMB 9373 / NCTC 2599 / NRRL B-3711)

Class: Porphyrin-containing compound metabolism

Sub-pathway: heme A from heme O
Step 1 of 1: Heme A synthase, gene ctaA (BC_3946), UniProt Q819N0, EC 1.17.99.9
  Fe(II)-heme o + 2 A + H2O => Fe(II)-heme a + 2 AH2 [RHEA:63388]
  Cofactors: heme b
  Location: Cell membrane; Multi-pass membrane protein
  Function: Catalyzes the conversion of heme O to heme A by two successive hydroxylations of the methyl group at C8. The first hydroxylation forms heme I, the second hydroxylation results in an unstable dihydroxymethyl group, which spontaneously dehydrates, resulting in the formyl group of heme A.
  Evidence for the pathway: by sequence model
